Kinase: MAPKAPK3 (MAPK activated protein kinase 3)
Species: Homo sapiens
Database: PhosphoSitePlus kinase-substrate dataset
Notation: residue and position, then seven residues on each side, with modifiable residues in lower case

Substrates (4):
- HSPB1 (heat shock protein family B (small) member 1): S82 RALsRQLssGVsEIr (in vivo)
- TAB3 (TGF-beta activated kinase 1 (MAP3K7) binding protein 3): S506 HKYQRsSsSGSDDyA (in vivo)
- WNK4 (WNK lysine deficient protein kinase 4): S575 PFLFRHAsYSSTTSD (in vitro, mouse kinase)
- BECN1 (beclin 1): S90 IPPARMMstEsANsF (in vitro)
